Text mining of the figure suggests these Homo sapiens genes: FGF2, IGF1, AKT1, MTOR

Caption: Pathways involved in physiological and in the pathological cardiac hypertrophy of calcific aortic valve disease (CAVD). Signal transduction pathways pave the way for cellular mechanisms controlling gene expression; a cascade of molecules leading to the activation of one or more specific transcription factors is actuated. The extracellular signals in the form of ligands/effector molecules, which bind to specific receptors to initiate the hypertrophy-producing pathways, are transcribed across the sarcolemma via an assortment of second messengers. In physiological forms of cardiomyocyte/myocardial growth, only direct mechanotransduction routes and the PI3K(p110α) lipid kinase-Akt serine/threonine kinase pathway are activated, downstream from receptor tyrosine kinases (RTK), leading to left ventricular (LV) remodeling involving replication of cardiomyocyte sarcomeres both in-parallel and in-series and to an eccentric LV hypertrophy pattern with amplified systolic myocardial performance. On the other hand, in the pathological form of hypertrophy that is induced in conjunction with the LV pressure overload of CAVD (or hypertension), there ensues activation of a diverse, wider variety of signaling pathways, involving G protein-coupled receptors (GPCR). GPCR mediate pathological cardiac hypertrophy through downstream mitogen-activated protein kinases (MAPKs) such as extracellular signal-regulated kinases 1 and 2 (ERK1/2) and calcineurin, a Ca2+-dependent phosphatase that controls hypertrophic gene transcription by dephosphorylating transcription factors such as nuclear factor of activated T cells (NFAT). This ultimately leads to the identifiable expression of a maladaptive genetic program, with activation of protein translation concluding with replication of cardiomyocyte sarcomeres in-parallel and a typically concentric LV hypertrophy; these effects are complicated by cellular apoptosis and ECM fibrosis, by (subendocardial) ischemia with diastolic and systolic dysfunction, and by transition to heart failure with subsequent LV chamber dilatation (see particulars in text). Modified from Pasipoularides [] with permission from the Journal of Cardiovascular Translational Research
Paper: Calcific Aortic Valve Disease: Part 2—Morphomechanical Abnormalities, Gene Reexpression, and Gender Effects on Ventricular Hypertrophy and Its Reversibility. Ares Pasipoularides. J Cardiovasc Transl Res. ;9(4):374-399. PMC4992466, F1
Pathway figure: Pathways involved in physiological and in the pathological cardiac hypertrophy of calcific aortic valve disease (CAVD)
